Organism: Yersinia pestis

Sub-pathway: agmatine from L-arginine
Step 1 of 1: Biosynthetic arginine decarboxylase, gene speA (YPO0929), UniProt Q8ZHG8, EC 4.1.1.19
  L-arginine + H(+) = agmatine + CO2 [RHEA:17641]
  Cofactors: Mg(2+), pyridoxal 5'-phosphate
  Function: Catalyzes the biosynthesis of agmatine from arginine.
  Evidence for the pathway: by sequence model

Pathway: agmatine biosynthesis (amine and polyamine biosynthesis) in Yersinia pestis.
